Type: peptide

Targets:
1. furin, paired basic amino acid cleaving enzyme [FURIN] (inhibitor, inhibition; pKi 7.6; human; PMID 17537721)
2. proprotein convertase subtilisin/kexin type 4 [PCSK4] (inhibitor, inhibition; pKi 6.4; human; PMID 17537721)
3. proprotein convertase subtilisin/kexin type 5 [PCSK5] (inhibitor, inhibition; pKi 6.6; human; PMID 17537721)
4. proprotein convertase subtilisin/kexin type 6 [PCSK6] (inhibitor, inhibition; pKi 6.8; human; PMID 17537721)
5. proprotein convertase subtilisin/kexin type 7 [PCSK7] (inhibitor, inhibition; pKi 6.8; human; PMID 17537721)

Ligand: furin inhibitor peptide